A compound

[Properties]
* Formula: C51H82O21
* Exact mass: 1030.5349
* Mol weight: 1031.18

[Classification]
* Phytochemical compounds > Terpenoids > Steroids > Furostan
* Glycosides > O-glycosides > Saponins > Steroid

This compound is Pseudoprotodioscin.
KEGG compound C17469

[Cross-references]
* PubChem: 96023817
* KNApSAcK: C00031101
